Ndufs4 (MGI:MGI:1343135)
GO-CAM causal activity model. Organism: Mus musculus.

Annotated activities:
- Ndufs4 has NADH dehydrogenase (ubiquinone) activity [direct assay: PMID 10747996]
- Ndufs4 acts causally upstream of or within sensory perception of sound [mutant phenotype: PMID 18396137]
- Ndufs4 acts causally upstream of or within regulation of protein phosphorylation [sequence orthology: PMID 11165261]
- Ndufs4 acts causally upstream of or within mitochondrial respiratory chain complex I assembly [mutant phenotype: PMID 18396137]
Other statements:
- NADH dehydrogenase (ubiquinone) activity
- Ndufs4 (located in mitochondrion (part of brain)) [direct assay: PMID 18396137]
- Ndufs4 (located in mitochondrion (part of brain)) [high throughput direct assay: PMID 14651853]
- Ndufs4 (located in mitochondrion (part of heart)) [high throughput direct assay: PMID 14651853]
- Ndufs4 (located in mitochondrion (part of liver)) [high throughput direct assay: PMID 14651853]
- Ndufs4 (located in mitochondrion (part of metanephros)) [high throughput direct assay: PMID 14651853]
- Ndufs4 (located in mitochondrion) [high throughput direct assay: PMID 18614015]
- Ndufs4 (part of respiratory chain complex I) [direct assay: PMID 24154540]